chitin derivatives degradation

Source: MetaCyc pathway diagram

Identifier: PWY-6906

Processes:
1. N,N'-diacetylchitobiose [extracellular region] => N,N'-diacetylchitobiose
   catalysed by: N,N'-diacetyl-chitobiose transporter; ChiP [cell outer membrane]
2. phosphate + N,N'-diacetylchitobiose <=> N-acetyl-α-D-glucosamine 1-phosphate + N-acetyl-D-glucosamine
   catalysed by: ChbP
3. N-acetyl-α-D-glucosamine 1-phosphate <=> N-acetyl-D-glucosamine 6-phosphate
   catalysed by: N-acetylglucosamine-phosphate mutase; phosphoacetylglucosamine mutase (needs or is activated by N-acetyl-D-glucosamine 1,6-bisphosphate, Mg2+); phosphoacetylglucosamine mutase (needs or is activated by α-glucose 1,6-bisphosphate); phosphoacetylglucosamine mutase
4. N-acetyl-D-glucosamine + ATP => H+ + N-acetyl-D-glucosamine 6-phosphate + ADP
   catalysed by: RokA; N-acetylglucosamine kinase; NagK (inhibited by ADP)
5. H2O + N-acetyl-D-glucosamine 6-phosphate => acetate + D-glucosamine 6-phosphate
   catalysed by: NagA (needs or is activated by Zn2+) (inhibited by acetate, D-glucosamine 6-phosphate, F6P); NagA (needs or is activated by Co2+) (inhibited by EDTA, p-chloromercuribenzoate, N-ethylmaleimide, Cu2+); NagA
6. H2O + chitobiose 6'-phosphate => D-glucosamine 6-phosphate + D-glucosamine
7. D-glucosamine + ATP => H+ + D-glucosamine 6-phosphate + ADP
   catalysed by: Glk; GspK
8. α-D-glucosamine 6-phosphate + H2O <=> F6P + ammonium
   catalysed by: PII-UMP + NagB + YhcJ + PtsH (needs or is activated by N-acetyl-D-glucosamine 6-phosphate) (inhibited by 2-deoxy-2-amino glucitol-6-phosphate); glucosamine 6-phosphate isomerase 1 (inhibited by iodoacetamide, 2-deoxy-2-amino glucitol-6-phosphate, N-ethylmaleimide); NagB; GlmD; glucosamine-6-phosphate deaminase
